Pathway figure: Suppression of ARID1A associated with decreased CD8 T cells improves cell survival of ovarian clear cell carcinoma
Paper: Suppression of ARID1A associated with decreased CD8 T cells improves cell survival of ovarian clear cell carcinoma. Un Suk Jung, et al. J Gynecol Oncol. 2021 Jan;32(1):e3. PMC7767648, F4
Possible Homo sapiens genes, matched automatically to the figure's text: ITGB4, ACTN3, ACTN2, THY1, PPARGC1A, NRG1, RPL29, VEGFA, HEY, ARID1A, AR, NOTCH1, STMN3, NF1, MYH9, RASA1, RPS27A, MRPS35, CRAT, RPS3, FMR1

Caption: AR, androgen receptor; ARID1A, AT-rich interactive domain 1A; GO, Gene Ontology; VEGF-A, vascular endothelial growth factor-A.
